One subsystem of OptFlux repository model iLC915, a genome-scale metabolic model of Komagataella phaffii GS115: 1 reaction.

- 1.701 1,3-beta-D-Glucan + 0.002 Cardiolipin_C13H18O17P2R4 + 0.002 Zymosterol_C27H44O + 0.064 Phosphatidylethanolamine_C7H12NO8PR2 + 0.046031 L-Tryptophan_C11H12N2O2 + 0.22237 L-Lysine_C6H14N2O2 + 0.05984 L-Histidine_C6H9N3O2 + 0.15382 L-Aspartate_C4H7NO4 + 0.33208 L-Alanine_C3H7NO2 + 0.2689 L-Glutamate_C5H9NO4 + 0.20522 (9Z,12Z,15Z)-Octadecatrienoic acid_C18H30O2 + 0.19585 L-Arginine_C6H14N4O2 + 0.00118 dAMP_C10H14N5O6P + 0.19541 L-Threonine_C4H9NO3 + 40.7 H2O_H2O + 0.051 GMP_C10H14N5O8P + 0.001 Phosphatidylserine_C8H12NO10PR2 + 0.00082 dGMP_C10H14N5O7P + 0.051 AMP_C10H14N5O7P + 0.24035 Glycine_C2H5NO2 + 40.7 ATP_C10H16N5O13P3 + 0.024879 L-Methionine_C5H11NO2S + 0.001 1,2-Diacyl-sn-glycerol 3-phosphate_C5H7O8PR2 + 0.0057539 L-Cysteine_C3H7NO2S + 0.00118 dTMP_C10H15N2O8P + 0.15382 L-Asparagine_C4H8N2O3 + 0.20297 L-Valine_C5H11NO2 + 0.2689 L-Glutamine_C5H10N2O3 + 0.24287 L-Leucine_C6H13NO2 + 0.00082 dCMP_C9H14N3O7P + 0.33054 (9Z)-Octadecenoic acid_C18H34O2 + 0.20522 (9Z,12Z)-Octadecadienoic acid_C18H32O2 + 0.05956 (9Z)-Hexadecenoic acid_C16H30O2 + 0.040222 L-Ornithine_C5H12N2O2 + 0.05 CMP_C9H14N3O8P + 0.22018 L-Serine_C3H7NO3 + 0.10532 L-Phenylalanine_C9H11NO2 + 0.1689 Glycogen_C24H42O21 + 0.0007 Fecosterol_C28H46O + 0.0002 Lanosterol_C30H50O + 0.116 Phosphatidylcholine_C10H18NO8PR2 + 0.074636 L-Tyrosine_C9H11NO3 + 0.14544 L-Isoleucine_C6H13NO2 + 0.0096 alpha,alpha-Trehalose_C12H22O11 + 0.0388 Ergosterol_C28H44O + 0.003 1-Phosphatidyl-D-myo-inositol_C11H17O13PR2 + 0.0007 Episterol_C28H46O + 0.13623 L-Proline_C5H9NO2 + 0.03292 Octadecanoic acid_C18H36O2 + 0.067 UMP_C9H13N2O9P + 0.16654 Hexadecanoic acid_C16H32O2 => 40.7 ADP_C10H15N5O10P2 + Biomass + 40.7 Orthophosphate_H3PO4 in the cytoplasm. Biomass formation, no gene assigned.

Subsystem: GrowthRate